1-deoxy-D-xylulose 5-phosphate biosynthesis in Aliivibrio salmonicida (strain LFI1238) (Vibrio salmonicida (strain LFI1238))

Class: Metabolic intermediate biosynthesis

Sub-pathway: 1-deoxy-D-xylulose 5-phosphate from D-glyceraldehyde 3-phosphate and pyruvate
Step 1 of 1: 1-deoxy-D-xylulose-5-phosphate synthase, gene dxs (VSAL_I0933), UniProt B6EIA7, EC 2.2.1.7
  D-glyceraldehyde 3-phosphate + pyruvate + H(+) = 1-deoxy-D-xylulose 5-phosphate + CO2 [RHEA:12605]
  Cofactors: Mg(2+), thiamine diphosphate
  Evidence for the pathway: by sequence model
